Pathway: acetyl-CoA biosynthesis
Organism: Campylobacter curvus (strain 525.92)

Class: Metabolic intermediate biosynthesis

Sub-pathway: acetyl-CoA from acetate
Step 1 of 2: Acetate kinase, gene ackA (Ccur92_09160), UniProt A7GYC8, EC 2.7.2.1
  acetate + ATP = acetyl phosphate + ADP [RHEA:11352]
  Cofactors: Mg(2+), Mn(2+)
  Location: Cytoplasm
  Evidence for the pathway: by sequence model
